Defensin alpha-1
KEGG compound C16054

## Properties
* Sequence: Ala Cys Tyr Cys Arg Ile Pro Ala Cys Ile Ala Gly Glu Arg Arg Tyr Gly Thr Cys Ile Tyr Gln Gly Arg Leu Trp Ala Phe Cys Cys (Disulfide bridge: 2-30; 4-19; 9-29)
* Type: Peptide
* Organism: Homo sapiens

## Pathways
* Cationic antimicrobial peptide (CAMP) resistance (map01503)

## Classification
* Bioactive peptides > Others > Microbicidal and cytotoxic peptide

## Cross-references
* PubChem: 47205364
* NIKKAJI: J2.796.989E
